Organism: Fusarium circinatum (Pitch canker fungus) (Gibberella circinata)

Member: Reducing polyketide synthase FUB1, gene FUB1, UniProt A0A8H5UCK2, EC 2.3.1.-
  Function: Reducing polyketide synthase; part of the gene cluster that mediates the biosynthesis of fusaric acid, a mycotoxin with low to moderate toxicity to animals and humans, but with high phytotoxic properties (PubMed:34776231). FUB1 generates the triketide trans-2-hexenoic acid from 3 malonyl-CoA units which is further released by the hydrolase FUB4 (By similarity). L-aspartate is suggested as fusaric acid amino acid precursor that is activated and further processed to O-acetyl-L-homoserine (OAH) by cluster enzymes aspartate kinase FUB3 and homoserine O-acetyltransferase FUB5, as well as enzymes of the primary metabolism. On the other hand, the polyketide synthase (PKS) FUB1 generates the triketide trans-2-hexenoic acid which is released by the hydrolase FUB4 and reduced by FUB8 to yield trans-2-hexenal. FUB6 acts as a strict ene-reductase that catalyzes ene-reduction of trans-2-hexenal to n-hexanal using NADPH but not NADH. FUB7 then acts as a PLP-dependent enzyme catalyzing C-C bond formation to convert n-hexanal into tetrahydrofusaric acid in the presence of O-acetyl-L-homoserine (OAH) produced by FUB5. The product of FUB7 is epimerized at C-5, presumably through facile tautomerization between the imine tautomer and the enamine tautomer. Finally, FUB9 is an FMN-dependent oxidase catalyzing dehydrogenative aromatization of the enamine tautomer of tetrahydrofusaric acid to yield fusaric acid (By similarity). FUB1 plays a role in FA production in Fusarium circinatum, and that this gene contributes to the aggressiveness of Fusarium circinatum on Pinus patula (PubMed:34776231).
  Evidence for the pathway: experimental (PMID:34776231)

Pathway: Mycotoxin biosynthesis in Fusarium circinatum (Pitch canker fungus) (Gibberella circinata).
